Reaction: 2-Hydroxy-cis-hex-2,4-dienoate + H2O = 4-Hydroxy-2-oxohexanoic acid
Not balanced or not checked.
Compounds:
- 2-Hydroxy-cis-hex-2,4-dienoate (MNXM728639; biggM:2hchd)
- H2O (WATER; mnx:WATER), H2O, charge 0, SMILES [H]O[H]
- 4-Hydroxy-2-oxohexanoic acid (MNXM728766; biggM:4hoxoh)

The same reaction in each source database:
- BiGG: 4-Hydroxy-2-oxohexanoic acid = H2O H2O + 2-Hydroxy-cis-hex-2,4-dienoate

Names: 2 oxopent 4 enoate hydratase p xylene; 2-hydroxyhexa-2,4-dienoate hydratase; 2-oxopent-4-enoate hydratase
EC numbers: 4.2.1.132 (2-hydroxyhexa-2,4-dienoate hydratase); 4.2.1.80 (2-oxopent-4-enoate hydratase)
Source identifiers: BiGG OP4ENH2
MetaNetX MNXR151502
